Pectin degradation in Ficus pumila var. awkeotsang (Jelly fig) (Ficus awkeotsang)

Class: Glycan metabolism

Sub-pathway: 2-dehydro-3-deoxy-D-gluconate from pectin
Step 1 of 5: Pectinesterase/pectinesterase inhibitor, UniProt P83947, EC 3.1.1.11
  [(1->4)-alpha-D-galacturonosyl methyl ester](n) + n H2O = [(1->4)-alpha-D-galacturonosyl](n) + n methanol + n H(+) [RHEA:22380] PMID:11982420, PMID:16667199
  Location: Secreted, cell wall
